MNXR134721: R06696

Reaction: Dihydrokalafungin (MNXM3977) = 5-deoxy-dihydrokalafungin (MNXM730789)
Not balanced or not checked.
Compounds:
- Dihydrokalafungin (MNXM3977; chebi:31491), C16H14O6, charge 0, SMILES C[C@H]1O[C@H](CC(=O)O)CC2=C1C(=O)C1=C(C=CC=C1O)C2=O
- 5-deoxy-dihydrokalafungin (MNXM730789; metacycM:CPD1A0-6112), C16H15O5, charge -1, SMILES C[C@H]1O[C@H](CC(=O)[O-])CC2=CC3=C(C(O)=CC=C3)C(O)=C21

The same reaction in each source database:
- ModelSEED rxn04528 (R06696): 5-Deoxodihydrokalafungin = Dihydrokalafungin
